Koduru2022 - Lactobacillus salivarius ATCC 11741 (BioModels MODEL2210190008): Oxidative phosphorylation
Organism: Ligilactobacillus salivarius DSM 20555 = ATCC 11741
6 reactions and 15 genes.

reaction | equation | compartment | EC | gene rule | PMID
ATPH: ATP hydrolase | ATP + H2O => ADP + H+ + Phosphate | cytoplasm | 3.6.1.15 | COBRAProtein83 | -
F1ATPASE: ATP synthase (three protons for one ATP) | ADP [cytoplasm] + 3 H+ [extracellular] + Phosphate [cytoplasm] <=> ATP [cytoplasm] + H2O [cytoplasm] + 2 H+ [cytoplasm] | several | 3.6.3.14 | COBRAProtein91 and COBRAProtein90 and COBRAProtein89 and COBRAProtein88 and COBRAProtein87 and COBRAProtein86 and COBRAProtein85 and COBRAProtein84 | -
CYTBD: cytochrome bd-type quinol oxidase, subunit 1 | O2 + 2 Ubiquinone-8 => 2 H2O + 2 Ubiquinol-8 | cytoplasm | 1.10.3.11 | COBRAProtein123 and COBRAProtein124 | - Closed in the default model.
QRr: Quinone reductase | H+ + NADPH + Ubiquinol-8 <=> NADP+ + Ubiquinone-8 | cytoplasm | 1.6.5.5 | COBRAProtein583 | -
CYTBD2: menaquinol oxidase (7:1 protons) | 2 H+ [cytoplasm] + Menaquinol 7 [cytoplasm] + 0.5 O2 [cytoplasm] => H2O [cytoplasm] + 2 H+ [extracellular] + Menaquinone 7 [cytoplasm] | several | 1.10.3.11 | COBRAProtein124 and COBRAProtein123 and COBRAProtein126 and COBRAProtein125 | -
NADH7: NADH dehydrogenase (Menaquinone 7 & no proton) | H+ + Menaquinone 7 + NADH => Menaquinol 7 + NAD+ | cytoplasm | 1.6.5.3 | COBRAProtein328 | -

Genes: COBRAProtein83, COBRAProtein91, COBRAProtein90, COBRAProtein89, COBRAProtein88, COBRAProtein87, COBRAProtein86, COBRAProtein85, COBRAProtein84, COBRAProtein123, COBRAProtein124, COBRAProtein126, COBRAProtein125, COBRAProtein328, COBRAProtein583